ASXL3 (Homo sapiens): relations recorded in Comparative Toxicogenomics Database
Gene-to-gene relations here were derived automatically, often by joining two papers through a shared chemical. They need not mean that one gene acts on the other.

ASXL3 has its expression controlled by NOG [PMID 27188386].
ASXL3 is affected by N-methyl-4-phenylpyridinium [PMID 24810058]; aflatoxin B1 [PMID 27153756]; benzo[a]pyrene [PMID 27901495]; bisphenol A [PMID 31601247]; carbamazepine [PMID 25979313]; dioxygen [PMID 26516004]; dorsomorphin [PMID 27188386]; doxorubicin [PMID 29803840]; entinostat [PMID 26272509, 27188386]; phenylmercury acetate [PMID 26272509, 27188386]; trichostatin A [PMID 24935251, 26272509, 27188386]; valproic acid [PMID 19101580, 23179753, 24383497, 24935251, 25979313, 26272509 and 2 more].